# Uracil phosphoribosyltransferase (upp, PA4646); also called UMP pyrophosphorylase, UPRTase

Organism: Pseudomonas aeruginosa PAO1
General function: Involved in nucleoside metabolic process
Specific function: Catalyzes the conversion of uracil and 5-phospho-alpha- D-ribose 1-diphosphate (PRPP) to UMP and diphosphate

## Metabolites
Phosphoribosyl pyrophosphate; Pyrophosphate; Uracil; Uridine 5'-monophosphate

## Gene Ontology
Function: catalytic activity; transferase activity; transferase activity, transferring glycosyl groups; transferase activity, transferring pentosyl groups; uracil phosphoribosyltransferase activity
Process: cellular aromatic compound metabolic process; cellular metabolic process; cellular nitrogen compound metabolic process; metabolic process; nitrogen compound metabolic process; nucleobase metabolic process; nucleobase, nucleoside and nucleotide metabolic process; nucleobase, nucleoside, nucleotide and nucleic acid metabolic process; nucleoside metabolic process; pyrimidine base metabolic process; uracil metabolic process; uracil salvage